pelargonidin diglucoside biosynthesis (acyl-glucose dependent)

3 reactions in ModelSEED biochemistry, ordered through shared intermediates.

1. 1-O-vanilloyl-beta-D-glucose:pelargonidin-3-O-beta-D-glucoside 7-O-beta-D-glucosyltransferase (rxn40136): Pelargonidin 3-glucoside + 1-O-Vanilloyl-beta-D-glucose => H+ + Vanillate + Pelargonidin 3,7-di-O-beta-D-glucoside. dG'0 -20.8 +/- 0.6 kcal/mol (eQuilibrator)
2. pelargonidin 3-O-glucoside 7-O-glucosyltransferase (rxn41384): Pelargonidin 3-glucoside + 1-Feruloyl-D-glucose => H+ + Ferulate + Pelargonidin 3,7-di-O-beta-D-glucoside. dG'0 -20.9 +/- 0.6 kcal/mol (eQuilibrator)
3. pelargonidin 3-O-glucoside 5-O-glucosyltransferase (vanilloyl-glucose) (rxn48416): Pelargonidin 3-glucoside + 1-O-Vanilloyl-beta-D-glucose => H+ + Vanillate + pelargonidin-3,5-diglucoside. dG'0 -21.0 +/- 0.6 kcal/mol (eQuilibrator)

Classes: Anthocyanin Biosynthesis; Flavonoid Biosynthesis; Phenylpropanoid Derivative Biosynthesis; Secondary Metabolite Biosynthesis